LRRC59: innate immunity interactions
Curated in InnateDB. Organism: Homo sapiens.

APP interacts with LRRC59 (physical association). protein array, PMID 21832049